Murein Biosynthesis in Escherichia coli UTI89
Subsystem of iUTI89_1310, a genome-scale metabolic model of Escherichia coli UTI89. It holds 15 reactions and 10 genes.

1. Murein polymerizing transglycosylase
   2 Undecaprenyl-diphospho-N-acetylmuramoyl-(N-acetylglucosamine)-L-ala-D-glu-meso-2,6-diaminopimeloyl-D-ala-D-ala [cytosol] → 2 H+ [cytosol] + Two linked disacharide pentapeptide murein units (uncrosslinked, middle of chain) [periplasm] + 2 Undecaprenyl diphosphate [cytosol]
   Genes: (mrcA [UTI89_C3894] and mviN [UTI89_C1194]) or (mrcB [UTI89_C0164] and mviN [UTI89_C1194]) or (mviN [UTI89_C1194] and pbpC [UTI89_C2841])

2. Murein crosslinking transpeptidase 1A:(A2pm->D-ala) (periplasm)
   Two linked disacharide pentapeptide murein units (uncrosslinked, middle of chain) → D-Alanine + Two disacharide linked murein units, pentapeptide crosslinked tetrapeptide (A2pm->D-ala) (middle of chain)  (periplasm)
   Genes: ftsI [UTI89_C0093] or mrdA [UTI89_C0637] or mrcB [UTI89_C0164] or mrcA [UTI89_C3894]

3. Murein D,D-carboxypeptidase (murein5px4p) (periplasm), EC 3.4.16.4
   H2O + Two disacharide linked murein units, pentapeptide crosslinked tetrapeptide (A2pm->D-ala) (middle of chain) → D-Alanine + Two disacharide linked murein units, tetrapeptide corsslinked tetrapeptide (A2pm->D-ala) (middle of chain)  (periplasm)
   Genes: dacA [UTI89_C0634] or dacB [UTI89_C3615] or dacC [UTI89_C0842] or dacD

4. Murein L,D-carboxypeptidase (murein5px4p) (periplasm), EC 3.4.17.13
   H2O + Two disacharide linked murein units, pentapeptide crosslinked tetrapeptide (A2pm->D-ala) (middle of chain) → D-Alanyl-D-alanine + Two disacharide linked murein units, tripeptide crosslinked tetrapeptide (A2pm->D-ala) (middle of chain)  (periplasm)

5. Murein crosslinking transpeptidase 1B:(A2pm->A2pm) (periplasm)
   Two linked disacharide pentapeptide murein units (uncrosslinked, middle of chain) → D-Alanyl-D-alanine + Two disacharide linked murein units, pentapeptide corsslinked tripeptide (A2pm->A2pm) (middle of chain)  (periplasm)
   Genes: mrcB [UTI89_C0164] or mrcA [UTI89_C3894]

6. Murein L,D-carboxypeptidase (murein5px3p) (periplasm), EC 3.4.17.13
   H2O + Two disacharide linked murein units, pentapeptide corsslinked tripeptide (A2pm->A2pm) (middle of chain) → D-Alanyl-D-alanine + Two disacharide linked murein units, tripeptide crosslinked tripeptide (A2pm->A2pm) (middle of chain)  (periplasm)

7. Murein D,D-carboxypeptidase (murein5p5p) (periplasm), EC 3.4.16.4
   H2O + Two linked disacharide pentapeptide murein units (uncrosslinked, middle of chain) → D-Alanine + Two linked disacharide pentapeptide and tetrapeptide murein units (uncrosslinked, middle of chain)  (periplasm)
   Genes: dacA [UTI89_C0634] or dacB [UTI89_C3615] or dacC [UTI89_C0842] or dacD

8. Murein D,D-carboxypeptidase (murein5p4p) (periplasm), EC 3.4.16.4
   H2O + Two linked disacharide pentapeptide and tetrapeptide murein units (uncrosslinked, middle of chain) → D-Alanine + Two linked disacharide tetrapeptide murein units (uncrosslinked, middle of chain)  (periplasm)
   Genes: dacA [UTI89_C0634] or dacB [UTI89_C3615] or dacC [UTI89_C0842] or dacD

9. Murein L,D-carboxypeptidase (murein4p4p) (periplasm), EC 3.4.17.13
   H2O + Two linked disacharide tetrapeptide murein units (uncrosslinked, middle of chain) → D-Alanine + Two linked disacharide tetrapeptide and tripeptide murein units (uncrosslinked, middle of chain)  (periplasm)

10. Murein L,D-carboxypeptidase (murein4p3p) (periplasm), EC 3.4.17.13
   H2O + Two linked disacharide tetrapeptide and tripeptide murein units (uncrosslinked, middle of chain) → D-Alanine + Two linked disacharide tripeptide murein units (uncrosslinked, middle of chain)  (periplasm)

11. Murein polymerizing transglycosylase 2 (three linked units)
   Two linked disacharide pentapeptide murein units (uncrosslinked, middle of chain) [periplasm] + Undecaprenyl-diphospho-N-acetylmuramoyl-(N-acetylglucosamine)-L-ala-D-glu-meso-2,6-diaminopimeloyl-D-ala-D-ala [cytosol] → H+ [cytosol] + Three linked disacharide pentapeptide murein units (uncrosslinked, middle of chain) [periplasm] + Undecaprenyl diphosphate [cytosol]
   Genes: (mrcA [UTI89_C3894] and mviN [UTI89_C1194]) or (mrcB [UTI89_C0164] and mviN [UTI89_C1194]) or (mviN [UTI89_C1194] and pbpC [UTI89_C2841])

12. Murein crosslinking transpeptidase 1A:(A2pm->D-ala) (periplasm)
   Three linked disacharide pentapeptide murein units (uncrosslinked, middle of chain) → 2 D-Alanine + Three disacharide linked murein units (pentapeptide crosslinked tetrapeptide (A2pm->D-ala) tetrapeptide corsslinked tetrapeptide (A2pm->D-ala)) (middle of chain)  (periplasm)
   Genes: ftsI [UTI89_C0093] or mrdA [UTI89_C0637] or mrcA [UTI89_C3894] or mrcB [UTI89_C0164]

13. Murein D,D-carboxypeptidase (murein5px4px4p) (periplasm), EC 3.4.16.4
   H2O + Three disacharide linked murein units (pentapeptide crosslinked tetrapeptide (A2pm->D-ala) tetrapeptide corsslinked tetrapeptide (A2pm->D-ala)) (middle of chain) → D-Alanine + Three disacharide linked murein units (tetrapeptide crosslinked tetrapeptide (A2pm->D-ala) & tetrapeptide corsslinked tetrapeptide (A2pm->D-ala)) (middle of chain)  (periplasm)
   Genes: dacA [UTI89_C0634] or dacB [UTI89_C3615] or dacC [UTI89_C0842] or dacD

14. Murein L,D-carboxypeptidase (murein5p5p) (periplasm), EC 3.4.17.13
   H2O + Two linked disacharide pentapeptide murein units (uncrosslinked, middle of chain) → D-Alanyl-D-alanine + Two linked disacharide pentapeptide and tripeptide murein units (uncrosslinked, middle of chain)  (periplasm)

15. Murein D,D-carboxypeptidase (murein5p3p) (periplasm), EC 3.4.16.4
   H2O + Two linked disacharide pentapeptide and tripeptide murein units (uncrosslinked, middle of chain) → D-Alanine + Two linked disacharide tetrapeptide and tripeptide murein units (uncrosslinked, middle of chain)  (periplasm)
   Genes: dacA [UTI89_C0634] or dacB [UTI89_C3615] or dacC [UTI89_C0842] or dacD